GW 4064
Tetraodon, Comparative Toxicogenomics Database, MeSH C412815

Interactions in context:
- GW 4064 binds to and results in increased activity of NR1H4 protein (PMID 21291553)
